Glutathionylspermine (cpd16376) in ModelSEED biochemistry

formula C20H44N7O5S, charge 3, mass 494.0; SMILES [NH3+]CCC[NH2+]CCCC[NH2+]CCCNC(=O)CNC(=O)[C@H](CS)NC(=O)CC[C@H]([NH3+])C(=O)[O-]; InChIKey JMWFFJATYDQZCI-HOTGVXAUSA-Q

KEGG C16562

Formed in:
- ATP + GSH + Spermine => ADP + Phosphate + H+ + Glutathionylspermine (rxn12042, EC 6.3.1.9)
Consumed in:
- ATP + GSH + Glutathionylspermine => ADP + Phosphate + H+ + Bis(glutathionyl)spermine (rxn12043, EC 6.3.1.9)